Organism: Burkholderia ambifaria (strain ATCC BAA-244 / DSM 16087 / CCUG 44356 / LMG 19182 / AMMD) (Burkholderia cepacia (strain AMMD))

Member: Bifunctional protein FolD, gene folD (Bamb_2177), UniProt Q0BDP0, EC 1.5.1.5, 3.5.4.9
  (6R)-5,10-methylene-5,6,7,8-tetrahydrofolate + NADP(+) = (6R)-5,10-methenyltetrahydrofolate + NADPH [RHEA:22812]
  (6R)-5,10-methenyltetrahydrofolate + H2O = (6R)-10-formyltetrahydrofolate + H(+) [RHEA:23700]
  Function: Catalyzes the oxidation of 5,10-methylenetetrahydrofolate to 5,10-methenyltetrahydrofolate and then the hydrolysis of 5,10-methenyltetrahydrofolate to 10-formyltetrahydrofolate.
  Evidence for the pathway: by sequence model

Pathway: tetrahydrofolate interconversion (one-carbon metabolism) in Burkholderia ambifaria (strain ATCC BAA-244 / DSM 16087 / CCUG 44356 / LMG 19182 / AMMD) (Burkholderia cepacia (strain AMMD)).
